A lipid-related gene of Rattus norvegicus (LIPID MAPS Proteome Database).

EC Number: 2.3.1.15
Catalytic Activity: Acyl-CoA + 1-acyl-sn-glycerol 3-phosphate = CoA + 1,2-diacyl-sn-glycerol 3-phosphate.
Catalytic Activity: Acyl-CoA + sn-glycerol 3-phosphate = CoA + 1- acyl-sn-glycerol 3-phosphate.
Function: May transfer the acyl-group from acyl-coA to the sn-1 position of glycerol-3-phosphate, an essential step in glycerolipid biosynthesis. Also transfers the acyl-group from acyl-coA to the sn-2 position of 1-acyl-sn-glycerol-3-phosphate (lysophosphatidic acid, or LPA), forming 1,2-diacyl-sn-glycerol-3- phosphate (phosphatidic acid, or PA) (By similarity)
Pathway: Glycerolipid metabolism; triacylglycerol biosynthesis.
Pathway: Phospholipid metabolism; CDP-diacylglycerol biosynthesis; CDP-diacylglycerol from sn-glycerol 3-phosphate: step 1/3.
Similarity: Belongs to the 1-acyl-sn-glycerol-3-phosphate acyltransferase family
Subcellular Location: Endoplasmic reticulum membrane {ECO:0000250}; Multi-pass membrane protein .
KEGG pathways: Glycerolipid metabolism; Glycerophospholipid metabolism; Metabolic pathways; Triacylglycerol biosynthesis
Reactome pathways: Fatty acid, triacylglycerol, and ketone body metabolism; Glycerophospholipid biosynthesis; Metabolism; Metabolism of lipids and lipoproteins; Phospholipid metabolism; Synthesis of PA; Triglyceride Biosynthesis
GO function: 1-acylglycerol-3-phosphate O-acyltransferase activity (IEA); glycerol-3-phosphate O-acyltransferase activity (ISS)
GO process: CDP-diacylglycerol biosynthetic process (IEA); regulation of TOR signaling (IEA); triglyceride biosynthetic process (ISS)
GO component: endoplasmic reticulum membrane (ISS); integral component of membrane (IEA)
Domains: Phospholipid/glycerol acyltransferase

Name of this entry: Agpat9, 1-acylglycerol-3-phosphate O-acyltransferase 9 (Rattus norvegicus).